L-threonine degradation II

Organisms with evidence: Escherichia coli str. K-12 substr. MG1655, Homo sapiens
Source: MetaCyc

Steps:
1. L-threonine + NAD+ => L-2-amino-3-oxobutanoate + NADH + H+ (EC 1.1.1.103; THREODEHYD-RXN)
   enzyme: L-threonine dehydrogenase [Escherichia coli], encoded by yiaY (b3589), tdh (b3616); located in cytosol
2. L-2-amino-3-oxobutanoate + coenzyme A <=> glycine + acetyl-CoA (EC 2.3.1.29; AKBLIG-RXN)
   enzyme: 2-amino-3-ketobutyrate coenzyme A ligase [Homo sapiens], encoded by GCAT (O75600); located in mitochondrion
   enzyme: 2-amino-3-ketobutyrate CoA ligase [Escherichia coli], encoded by kbl (b3617); cofactors: pyridoxal 5'-phosphate; inhibited by Cu2+, diacetyl, Hg2+, aminomalonate (competitive), (aminomethyl)phosphonate, glutathione, coenzyme A (competitive), L-dithiothreitol, phenylglyoxal, 4-(oxoacetyl)phenoxyacetate, Cd2+, L-cysteine, cyclohexane-1,2-dione; located in cytosol

Genes (4): yiaY, tdh, GCAT, kbl

Identifier: THREONINE-DEG2-PWY
Synonyms: threonine dehydrogenase pathway; TDG pathway
Pathway class: L-threonine Degradation
Part of: superpathway of L-threonine metabolism
Expected taxonomic range: Fungi; Metazoa; Bacteria; Archaea
